Pathway figure: Epigenetics of Hepatic Insulin Resistance
Paper: Epigenetics of Hepatic Insulin Resistance. Hannah Maude, et al. Front Endocrinol (Lausanne). 2021;12:681356. PMC8147868, F2
Possible Homo sapiens genes, matched automatically to the figure's text: HDAC3, GRB10, IGFBP2, IGF1, PROX1, HNF4A, INSR, IRS1, IRS2, PDK1, KITLG, FOXO1, USF1, JMJD1C, PHF2, SIRT1, TFAM

Caption: Differential methylation of insulin signalling pathway genes in insulin resistant states. The insulin signalling pathway, with key proteins encoded by genes showing differential levels of DNA methylation in insulin-resistant states highlighted in red. Red arrows indicate increased (up) or decreased (down) gene expression and activity of the indicated signalling pathways in hepatic insulin resistance.
